Pathway figure: Endoplasmic Reticulum Quality Control in Immune Cells
Paper: Endoplasmic Reticulum Quality Control in Immune Cells. Yalan Jiang, et al. Front Cell Dev Biol. 2021;9:740653. PMC8511527, F1
Text mining of the figure suggests these Homo sapiens genes: ATF6, EIF2A, ATF4, TRAF2, XBP1
Text mining of the figure suggests these Mus musculus genes: Atf6, Eif2a, Atf4, Traf2, Xbp1

Caption: ERQC in Endoplasmic reticulum. ERQC monitors the correct folding of proteins via ERAD, UPR, and autophagy. (1) The soluble protein aggregates are retrotranslocated into cytosol through SEL1L-HRD1, where the ubiquitinated substrates are degraded by the proteasome. (2) When the misfolded proteins exceed ER degradation capacity, it leads to the ER stress response. In order to maintain ER homeostasis, the UPR response is activated which is composed of IRE1α, PERK, and ATF6 branches. The activated IRE1α catalyzes the splicing of XBP1 to generate XBP1s. In addition, IRE1α can also reduce protein synthesis through RIDD, and interacts with TRAF2 to regulate the expression of pro-/anti-apoptotic proteins. PERK reduces protein load by phosphorylating eIF2α and NRF2. Meanwhile, the upregulated ATF4 participates in cell apoptosis and protein synthesis via CHOP and GADD34. ER stress also causes the translocation of ATF6 to the Golgi apparatus, where it is spliced by S1P and S2P proteases, thereby mediating the expression of ERAD and ER chaperones. (3) In the ER stress response, large protein aggregates are degraded through the autophagy-lysosomal pathway.
